(13E)-11alpha-Hydroxy-9,15-dioxoprost-13-enoate
KEGG compound C04654
Also called: 15-Keto-prostaglandin E1

[Properties]
- Formula: C20H32O5
- Exact mass: 352.2250
- Mol weight: 352.46

[Reactions]
- Alprostadil + NADP+ <=> (13E)-11alpha-Hydroxy-9,15-dioxoprost-13-enoate + NADPH + H+ (R04552, EC 1.1.1.197)
- 11alpha-Hydroxy-9,15-dioxoprostanoate + NAD+ <=> (13E)-11alpha-Hydroxy-9,15-dioxoprost-13-enoate + NADH + H+ (R13041, EC 1.3.1.48)
- 11alpha-Hydroxy-9,15-dioxoprostanoate + NADP+ <=> (13E)-11alpha-Hydroxy-9,15-dioxoprost-13-enoate + NADPH + H+ (R13042, EC 1.3.1.48)

[Classification]
- Lipids > FA  Fatty acyls > FA03 Eicosanoids > FA0301 Prostaglandins

[Cross-references]
- CAS: 22973-19-9
- PubChem: 7240
- ChEBI: 15548
- LIPIDMAPS: LMFA03010146
- J-GLOBAL: J363.760C
